GNAO1: pathway-derived functional interactions
Reactome functional interaction network. Organism: Homo sapiens.

GNAO1 acts on [activation, same reaction] RHOA.
GNAO1 acts on [activation] ADCY1, ADCY2, ADCY3, ADCY4, ADCY5, AKT1, CDC42, GLI1, HRAS, MAPK1, MAPK14, MAPK3, MAPK8, NOS3, PLCG1, RAC1.
GNAO1 inhibits (-) [inhibition] BCAR1, CD247, CD3D, CD3E, CD3G, CD4, HLA-DRA, HLA-DRB1, PTK2, PXN, TRAV3, TRB.
GNAO1 inhibits (-) and is acted on by [activation, inhibition, same complex, same reaction, shared input] GNG2.
GNAO1 inhibits (-) and is acted on by [activation, inhibition, same complex, same reaction] GNB1.
GNAO1 inhibits (-) and is acted on by [activation, inhibition] BLK, CXCL12, FGR, FYN, HCK, JAK2, LCK, LYN, YES1.
GNAO1 is acted on by [activation, inhibition] CXCR4, SRC.
GNAO1 is acted on by [activation] AR, CXCR3, F2R, LPAR1, PF4, SMO.
GNAO1 is acted on by [catalysis, same complex] RGS1.
GNAO1 is acted on by [catalysis] RGS10, RGS11, RGS12, RGS13, RGS14, RGS16, RGS17, RGS18, RGS3, RGS5, RGS6, RGS7, RGS9.
GNAO1 is acted on by [expression control] REST.
GNAO1 is functionally linked, without direction, to [activation, inhibition] ADCY6, ADCY7, ADCY8, ADCY9.
GNAO1 is functionally linked, without direction, to [same complex, shared input] ADORA3, CHRM2, CHRM4, DRD2, DRD4, EDN1, EDNRB, FZD2, FZD3, FZD4, FZD5, FZD6, GNG10, GNG12, GNG13, GNG3, GNG4, GNG5, GNG7, GNG8, GNGT1, GNGT2, GRM2, GRM3, GRM4, GRM6, GRM7, GRM8, OPRD1, OPRK1, OPRL1, OPRM1, S1PR1, S1PR2, S1PR3, S1PR4, S1PR5, SSTR1, SSTR2, SSTR3, SSTR4, SSTR5.
GNAO1 is functionally linked, without direction, to [same complex] CNR1, ESR1.
GNAO1 is functionally linked, without direction, to [same reaction] FLT1, PDGFB, PDGFRB, VEGFA.
GNAO1 is inhibited by (-) [inhibition] GPSM2.